Text mining of the figure suggests these Homo sapiens genes: BMP2, SMAD4, ID1

Caption: Model depicting the dual role of cGKI in BMP signalling pathway cGKI regulates BMP signalling through (light blue) modulation of BMP receptors at the cell surface and enhancement of R-Smad phosphorylation and thus Smad activation. After BMP-2-induced association with activated Smad complexes and shuttling into the nucleus, cGKI (dark blue) further controls Smad-mediated transcriptional activation as a nuclear co-factor for Smads, which at least recruits TFII-I. For details, see text.
Paper: Novel crosstalk to BMP signalling: cGMP-dependent kinase I modulates BMP receptor and Smad activity. Raphaela Schwappacher, et al. EMBO J. 2009 Jun 3;28(11):1537-1550. PMC2693146, F8
Pathway figure: Model depicting the dual role of cGKI in BMP signalling pathway cGKI regulates BMP signalling through (light blue) modulation of BMP receptors at the cell surface and enhancement of R-Smad phosphorylation and thus Smad activation
